MNXR186796: reaction in the MetaNetX namespace

Reaction: 12-ethyl-8-propylbacteriochlorophyll c + diphosphate = 12-ethyl-8-propylbacteriochlorophyllide c + (2E,6E)-farnesyl diphosphate
Not balanced or not checked.

The same reaction in each source database:
- ModelSEED rxn46300: Farnesyldiphosphate + 12-ethyl-8-propylbacteriochlorophyllide c = PPi + 12-ethyl-8-propylbacteriochlorophyll c
